Organism: Homo sapiens

Receptors in cell-cell communication lists:
PRLR (Prolactin receptor): listed by CellCall (via LIANA), CellTalkDB, Cellinker (via LIANA), Guide to Pharmacology (via LIANA), LIANA consensus, LRdb, NicheNet v1, NicheNet v2, OmniPath ligrecextra, Pavlicev 2017, Ramilowski 2015, connectomeDB2020, iTALK; secreted ligand; literature supported; stimulation; PMID 10966654, 17145710
GHR (Growth hormone receptor): listed by NicheNet v1, NicheNet v2, Pavlicev 2017
LOXL2 (Lysyl oxidase homolog 2): listed by Qiao 2014
PTPN12 (Tyrosine-protein phosphatase non-receptor type 12): listed by Qiao 2014

Ligand: CSH1
Protein name: Chorionic somatomammotropin hormone 1